Mamld1 mouse PMID:28629181
GO-CAM causal activity model. Organism: Mus musculus.

Activities:
1. activity of Mamld1 [mutant phenotype: PMID 28629181]
   is causally upstream of or within male gonad development [mutant phenotype: PMID 28629181]

2. activity of Mamld1 [mutant phenotype: PMID 28629181]
   is causally upstream of or within spermatid differentiation [mutant phenotype: PMID 28629181]

3. activity of Mamld1 [mutant phenotype: PMID 28629181]
   is causally upstream of or within spermatogenesis [mutant phenotype: PMID 28629181]

Gene products: Mamld1